EC 2.1.1.B119: nicotinic acid methyltransferase (BRENDA)
MetaCyc pathways: volatile benzenoid biosynthesis I (ester formation)

Protein:
- NAMT1 (Q0WL44) (there exist 4 alternatively spliced products); Arabidopsis thaliana [Wu 2018]

Substrates and products:
- no substrates: pyridine-2-carboxylic acid and 2,3-pyridinedicarboxylic acid; Arabidopsis thaliana [Wu 2018]
- S-adenosyl-L-methionine + benzoic acid -> S-adenosyl-L-homocysteine + benzoic acid methyl ester (2% of the activity with nicotinate); Arabidopsis thaliana [Wu 2018]
- S-adenosyl-L-methionine + isonicotinate -> S-adenosyl-L-homocysteine + isonicotinic acid methyl ester (4.2% of the activity with nicotinate); Arabidopsis thaliana [Wu 2018]
- S-adenosyl-L-methionine + nicotinate -> S-adenosyl-L-homocysteine + nicotinic acid methyl ester; Arabidopsis thaliana [Wu 2018]

Metals and ions:
- enzyme is not significantly stimulated by the presence of various metal ions; Arabidopsis thaliana [Wu 2018]

KM:
- 0.004 mM for S-adenosyl-L-methionine (pH 7.0, 23°C); Arabidopsis thaliana [Wu 2018]
- 0.0162 mM for nicotinate (pH 7.0, 23°C); Arabidopsis thaliana [Wu 2018]

Function:
- physiological function (the transfer of nictotinic acid methyl ester from the root to leaf is significantly increased in both methyl esterase MES2 knockdown and NaMT1-overexpressing lines. NaMT1-overexpressing plants have longer roots than wild-type plants under nicotinic acid treatment); Arabidopsis thaliana [Wu 2018]

Expression:
- exogenous nicotinic acid methyl ester, nicotinate and nicotinamide treatment does not obviously affect the transcript levels of NaMT1; Arabidopsis thaliana [Wu 2018]
- up-regulated (abiotic stress (salt, abscisic acid, and mannitol) treatments induce the expression of NaMT1); Arabidopsis thaliana [Wu 2018]

Source tissue:
- root (highest expression level); Arabidopsis thaliana [Wu 2018]

pH optimum:
- 6.5-7; Arabidopsis thaliana [Wu 2018]

Names used:
- At5g04370; Arabidopsis thaliana [Wu 2018]
- NaMT1; Arabidopsis thaliana [Wu 2018]

References:
[Wu 2018] Wu, R.; Zhang, F.; Liu, L.; Li, W.; Pichersky, E.; Wang, G. MeNA, controlled by reversible methylation of nicotinate, is an NAD precursor that undergoes long-distance transport in Arabidopsis (2018), Mol. Plant, 11, 1264-1277 .